# PYCR1 (pyrroline-5-carboxylate reductase 1)

Organism: Homo sapiens
Source: PhosphoSitePlus regulatory sites

Modified sites with a known effect (2):
- Y135 phosphorylation: VREGATVyATGTHAQ | function: molecular association, regulation | process: carcinogenesis, induced; cell growth, induced; transcription, altered | protein binding: ELK4 (induced) | PMID 37777542
- K228 acetylation: EQHPGQLkDNVSSPG | function: enzymatic activity, inhibited | process: cell growth, inhibited | protein binding: PYCR1 (induced) | note: Acetylation of K228 impairs the formation of decamers and inhibits enzymatic activity | PMID 31108370

Protein type: Amino Acid Metabolism - arginine and proline; EC 1.5.1.2; Mitochondrial; Oxidoreductase
UniProt: P32322
